Relations of Homo sapiens DCX in Comparative Toxicogenomics Database, through Pathway Commons
Pathway Commons computed the links between genes from records about chemicals. Many just mean that two genes share a chemical or a treatment in the cited papers.

DCX has its expression controlled by BMP4 [PMID 34480604]; EGF [PMID 34480604]; FGF1 [PMID 34480604]; FGF2 [PMID 34480604, 37664457]; FGF9 [PMID 34480604]; HGF [PMID 34480604]; INHBA [PMID 34480604]; NOG [PMID 27188386]; WNT3A [PMID 34480604].
DCX is affected by 9-cis-retinoic acid [PMID 36805303]; Arsenic Trioxide [PMID 20458559]; CGP 52608 [PMID 28238834]; CHIR 99021 [PMID 34480604]; Glyphosate [PMID 35485992]; L-ascorbic acid [PMID 34480604]; L-ascorbic acid 2-phosphate [PMID 34480604]; Resveratrol [PMID 18089832]; XAV939 [PMID 34480604]; aflatoxin B1 [PMID 27153756]; all-trans-retinoic acid [PMID 16012519, 34627992, 36805303]; antimycin A [PMID 33512557]; arotinoid acid [PMID 34480604]; azoxystrobin [PMID 33512557]; benzo[a]pyrene [PMID 27901495]; cortisol [PMID 34480604]; deguelin [PMID 33512557]; dexamethasone [PMID 34742744]; dorsomorphin [PMID 27188386]; mercury dibromide [PMID 26272509, 27188386]; methotrexate [PMID 24449571]; methylmercury chloride [PMID 28001369, 33831500]; p-chloromercuribenzoic acid [PMID 26272509, 27188386]; phenylmercury acetate [PMID 26272509, 27188386]; picoxystrobin [PMID 33512557].
DCX is affected by rotenone [PMID 29428530]; tebufenpyrad [PMID 33512557]; thifluzamide [PMID 33512557]; trichostatin A [PMID 24935251]; tunicamycin [PMID 22378314]; valproic acid [PMID 17292431, 23179753, 24383497, 24849673, 24935251, 25979313 and 4 more].
DCX is in a complex with RORA.